Organism: Arabidopsis thaliana
Category: Physiological

Compounds and other labels in the diagram:
Benzoic acid; Chorismate; isochorismate; L-Phenylalanine; Prephenate; Salicylic acid; trans-Cinnamic acid

Pathway: Salicylic Acid Biosynthesis In Plants (PW128045)